Organism: Listeria monocytogenes serotype 4b (strain CLIP80459)

Sub-pathway: L-leucine from 3-methyl-2-oxobutanoate
Step 1 of 4: 2-isopropylmalate synthase, gene leuA (Lm4b_01999), UniProt C1KWT1, EC 2.3.3.13
  3-methyl-2-oxobutanoate + acetyl-CoA + H2O = (2S)-2-isopropylmalate + CoA + H(+) [RHEA:21524]
  Cofactors: Mn(2+)
  Location: Cytoplasm
  Evidence for the pathway: by sequence model
Step 2 of 4: 3-isopropylmalate dehydratase large subunit, gene leuC (Lm4b_02001), UniProt C1KWT3, EC 4.2.1.33
  (2R,3S)-3-isopropylmalate = (2S)-2-isopropylmalate [RHEA:32287]
  Cofactors: [4Fe-4S] cluster
  Evidence for the pathway: by sequence model
Step 2 of 4: 3-isopropylmalate dehydratase small subunit, gene leuD (Lm4b_02002), UniProt C1KWT4, EC 4.2.1.33
  (2R,3S)-3-isopropylmalate = (2S)-2-isopropylmalate [RHEA:32287]
  Evidence for the pathway: by sequence model

Pathway: L-leucine biosynthesis (amino-acid biosynthesis) in Listeria monocytogenes serotype 4b (strain CLIP80459).
